CLE3
Organism: Arabidopsis thaliana
Protein name: CLAVATA3/ESR (CLE)-related protein 3

Receptors in cell-cell communication lists:
ACBP6 (Acyl-CoA-binding domain-containing protein 6): listed by PlantPhoneDB; from IntAct; from BIOGRID
AT2G23950: listed by PlantPhoneDB; from literature
CLV1 (Receptor protein kinase CLAVATA1): listed by PlantPhoneDB; from STRING
IQD6 (Protein IQ-DOMAIN 6): listed by PlantPhoneDB; from IntAct; from BIOGRID
MAPR3: listed by PlantPhoneDB; from IntAct; from BIOGRID
NHL3 (NDR1/HIN1-like protein 3): listed by PlantPhoneDB; from IntAct; from BIOGRID
WAK3 (Wall-associated receptor kinase 3): listed by PlantPhoneDB; from IntAct; from BIOGRID